Pathway figure: Erythrocytes in Nitric Oxide Metabolism and Paracrine Regulation of Endothelial Function
Paper: Role of Erythrocytes in Nitric Oxide Metabolism and Paracrine Regulation of Endothelial Function. Damian Gajecki, et al. Antioxidants (Basel). 2022 May;11(5):943. PMC9137828, F1

Caption: Nitric oxide metabolism in erythrocytes under aerobic and hypoxic conditions. In aerobic conditions, OxyHb reacts with NO, forming metHb and NO3−-metabolic end products. However, in a hypoxic environment, RBCs become a NO producer. L-arginine is transported through the RBCs membrane by y+ and yL. Subsequently, it is incorporated into NOS or the arginase pathway, depending on the redox RBCs status. NO reacts with deoxyHb and further undergoes S-nitrosylation, forming HbSNO. NO is finally transmitted to GSH, PDI, or cysteine and, as a steady intermediate, leaves the RBCs. Alternatively, NO2− is reduced by XOR or deoxyHb and turned into another NO source. Abbreviations: GSH: glutathione; GS-NO: S-nitrosoglutathione; HbSNO: S-nitroso hemoglobin; LAT 1: L-neutral amino acid transporter 1; L-SNC: S-nitroso-L-cysteine; SNO-PDI: S-nitrosylated protein disulphide isomerase; PDI: protein disulphide isomerase; XOR: xanthine oxidoreductase.
